Acetylcholinesterase (AchE) Inhibition leads to Activation of Cyp2E1
Key event relationship 2653, AOP-Wiki
Upstream event: Acetylcholinesterase (AchE) Inhibition
Downstream event: Activation of Cyp2E1

Part of:
- Inhibition of AChE and activation of CYP2E1 leading to sensory axonal peripheral neuropathy and mortality (AOP 450)